Chlorodiphenyl (54% Chlorine)
Columbidae, Comparative Toxicogenomics Database, MeSH D020111

Chlorodiphenyl (54% Chlorine) results in increased expression of protein:
- CYP1A1 (PMID 1685398)
